A compound

Properties
* Formula: (C6H11NO)n

Reactions
* this compound + H2O <=> [N-(6-Aminohexanoyl)]n (R10978, EC 3.5.1.117)

Pathways
* Caprolactam degradation (map00930)
* Microbial metabolism in diverse environments (map01120)

Name of this compound: 6-Aminohexanoate cyclic oligomer
KEGG compound C20990
Also called: Nylon-6 cyclic oligomer

Cross-references
* PubChem: 254741448
